Organism: Homo sapiens
Source: HGNC, mainclass

Members (6):
ABRAXAS1, BABAM1, BABAM2, BRCA1, BRCC3, UIMC1

Category: BRCA1 A complex